MNXR170274: reaction in the MetaNetX namespace

Reaction: 1,2-ditetradecanoyl-sn-glycero-3-phosphocholine (MNXM1371843) + H2O (WATER) = H(+) (MNXM1) + tetradecanoate (MNXM314) + 2-tetradecanoyl-sn-glycero-3-phosphocholine (MNXM69021)
Mass and charge balanced.

The same reaction in each source database:
- Rhea 54404: 1,2-ditetradecanoyl-sn-glycero-3-phosphocholine + H2O = 2-tetradecanoyl-sn-glycero-3-phosphocholine + tetradecanoate + H(+)
